Pentose and glucuronate interconversions
Source: KEGG, through Pathway Commons. Organism: Saccharomyces cerevisiae.
Linked maps: Ascorbate and aldarate metabolism; Galactose metabolism; Inositol phosphate metabolism; Starch and sucrose metabolism
Genes (0): 
Small molecules (9): 2,5-dioxopentanoic acid; 2-oxoglutaric acid; ADP; ATP; D-xylulose; D-xylulose 5-phosphate; L-arabinitol; arabinose; xylitol
These relations were computed from reaction records, so a cited paper may support only one of the underlying steps.

Network:
D-xylulose 5-phosphate is used to produce ATP, D-xylulose.
D-xylulose is used to produce D-xylulose 5-phosphate, xylitol.
xylitol is used to produce D-xylulose [PMID 2691249, 3365415, 8487505, 12962626].
2,5-dioxopentanoic acid is used to produce 2-oxoglutaric acid.
L-arabinitol is used to produce arabinose.
arabinose is used to produce L-arabinitol.
D-xylulose 5-phosphate reacts with ADP.